An enzyme

Reaction:
  L-gulonate + NADP+ = D-glucuronate + NADPH + H+

Reactions in KEGG:
  L-Gulonate + NADP+ <=> D-Glucuronate + NADPH + H+ (R01481)

Substrates:
  L-gulonate; NADP+

Products:
  D-glucuronate; NADPH; H+

Pathways:
  Pentose and glucuronate interconversions (map00040)
  Ascorbate and aldarate metabolism (map00053)
  Metabolic pathways (map01100)

The enzyme described above: glucuronate reductase
EC 1.1.1.19
Class: Oxidoreductases > Acting on the CH-OH group of donors > With NAD+ or NADP+ as acceptor
Systematic name: L-gulonate:NADP+ 6-oxidoreductase
Also called: L-hexonate:NADP dehydrogenase; TPN-L-gulonate dehydrogenase; NADP-L-gulonate dehydrogenase; D-glucuronate dehydrogenase; D-glucuronate reductase; L-glucuronate reductase (incorrect)

Comment:
  Also reduces D-galacturonate. May be identical with EC 1.1.1.2 [alcohol dehydrogenase (NADP+)].

History:
  EC 1.1.1.19 created 1961

References:
  SIVAK A and HOFFMANN-OSTENHOF O. Enzymes of mesoinositol catabolism in the yeast Schwanniomyces accidentalis. Biochim Biophys Acta 53:426-8 (1961) PMID:13913518
  von Wartburg JP and Wermoth B. Aldehyde reductase. In: Jakoby WB (ed). Enzymatic Basis of Detoxication. Vol. 1. New York: Academic Press; 1980. p. 249-260.
  YORK JL et al. TPN-L-gluonate dehydrogenase. Biochim Biophys Acta 47:298-306 (1961) PMID:13787380
